Caption: Biosynthetic pathway of piperidine alkaloids in KEGG database.
Paper: Biosynthetic pathways and related genes regulation of bioactive ingredients in mulberry leaves. Na Lu, et al. Plant Signal Behav. 2023;18(1):2287881. PMC10761104, F3
Pathway figure: Biosynthetic pathways and related genes regulation of bioactive ingredients in mulberry leaves
